ful (ZFIN:ZDB-GENE-070117-2077)
Organism: Danio rerio
Type: Gene Ontology causal activity model

Annotated activities:
- ZDB-GENE-070117-2077 acts causally upstream of or within ventricular system development [mutant phenotype: PMID 9007241]
- ZDB-GENE-070117-2077 acts causally upstream of or within developmental pigmentation [mutant phenotype: PMID 9007256]